Regulated operon: yxlJ-yxzF
Species: Bacillus subtilis 168
Database: DBTBS 4.1

Genes
Genes Synonyms Direction Genome position Function COG ID
yxlJ
- 3964278..3964868 COG2094L
yxzF
- 3964091..3964249

 

Operon evidence: Northern blotting (0.9 kb transcript)
Reference: Yoshida K, et al. (2000), Tobisch S, et al. (1997)
Comments: The 0.9 kb transcript is sufficient to cover both yxlJ and yxzF. The figure in Yoshida's paper suggests a yxlJ-yxzF transcript, but such an operon is not mentioned in the text. Internal promoter in front of yxzF.

Promoters

No Data

Terminator

Terminator sequence Absolute position Position from stop codon Free energy [kcal/mol] Downstream of
TAGAACAGCCGGCTGATCCCGGCTGTTTTTTTATAGGTCA
     >>>>>>>      <<<<<<<
3964082..3964101
-10..9
-13.4
yxzF
